Reaction: 3 H(+) + 3,5-dibromo-4-hydroxybenzonitrile + O2 + 2 NADPH = 2,6-dibromohydroquinone + 2 NADP(+) + hydrogen cyanide + H2O
Mass and charge balanced.
Compounds:
- H(+) (MNXM1; mnx:PROTON), H, charge 1, SMILES [H+]
- 3,5-dibromo-4-hydroxybenzonitrile (MNXM2933; chebi:58046), C7H2Br2NO, charge -1, SMILES N#CC1=CC(Br)=C([O-])C(Br)=C1
- O2 (MNXM735438; chebi:15379), O2, charge 0, SMILES O=O
- NADPH (MNXM738702; chebi:57783), C21H26N7O17P3, charge -4, SMILES NC(=O)C1=CN([C@@H]2O[C@H](COP(=O)([O-])OP(=O)([O-])OC[C@H]3O[C@@H](N4C=NC5=C4N=CN=C5N)[C@H](OP(=O)([O-])[O-])[C@@H]3O)[C@@H](O)[C@H]2O)C=CC1
- 2,6-dibromohydroquinone (MNXM5446; chebi:19390), C6H4Br2O2, charge 0, SMILES OC1=CC(Br)=C(O)C(Br)=C1
- NADP(+) (MNXM5; chebi:58349), C21H25N7O17P3, charge -3, SMILES NC(=O)C1=CC=C[N+]([C@@H]2O[C@H](COP(=O)([O-])OP(=O)([O-])OC[C@H]3O[C@@H](N4C=NC5=C4N=CN=C5N)[C@H](OP(=O)([O-])[O-])[C@@H]3O)[C@@H](O)[C@H]2O)=C1
- hydrogen cyanide (MNXM727657; chebi:18407), CHN, charge 0, SMILES [H]C#N
- H2O (WATER; mnx:WATER), H2O, charge 0, SMILES [H]O[H]

The same reaction in each source database:
- KEGG: Bromoxynil + 2 NADPH + 2 H+ + Oxygen <=> 2,6-Dibromohydroquinone + 2 NADP+ + Hydrogen cyanide + H2O
- ModelSEED: 2 NADPH + O2 + 3 H+ + Bromoxynil = H2O + 2 NADP + HCN + 2,6-Dibromohydroquinone
- ModelSEED: 2 NADPH + O2 + 3 H+ + Bromoxynil = H2O + 2 NADP + 2,6-Dibromohydroquinone + Hydrogen cyanide

Names: bromoxynil,NADPH:oxygen oxidoreductase; ATP:N-acetyl-D-glucosamine 6-phosphotransferase; Formamide hydro-lyase; N-Acetylneuraminate lyase; N-Acetylneuraminate pyruvate-lyase; N-Acetylneuraminate pyruvate-lyase (N-acetyl-D-mannosamine-forming); N-acetyl-D-glucosamine 2-epimerase; N-acetylglucosamine kinase; R07779; [1,4-(N-Acetyl-beta-D-glucosaminyl)]n glycanohydrolase; beta-D-glucosaminide glucosaminohydrolase; cyanide hydratase; formamide dehydratase; formamide hydro-lyase; formamide hydro-lyase (cyanide-forming); pentachlorophenol monooxygenase; chitinase; exo-1,4-beta-D-glucosaminidase; N-acetylneuraminate lyase; N-acylglucosamine 2-epimerase
EC numbers: 1.14.13.50 (pentachlorophenol monooxygenase); 2.7.1.59 (N-acetylglucosamine kinase); 3.2.1.14 (chitinase); 3.2.1.165 (exo-1,4-beta-D-glucosaminidase); 4.1.3.3 (N-acetylneuraminate lyase); 4.2.1.66 (cyanide hydratase); 5.1.3.8 (N-acylglucosamine 2-epimerase)
Source identifiers: KEGG R07779, ModelSEED rxn07593, ModelSEED rxn39861
MetaNetX MNXR111364
